hsa-miR-3909
Homo sapiens, DIANA-TarBase

Experimentally supported targets (11):
- HIF1A (hypoxia inducible factor 1 subunit alpha)
- NHLH2 (nescient helix-loop-helix 2)
- OAS3 (2'-5'-oligoadenylate synthetase 3)
- P4HA1 (prolyl 4-hydroxylase subunit alpha 1)
- RAB2A (RAB2A, member RAS oncogene family)
- RNPEPL1 (arginyl aminopeptidase like 1)
- SLC35A1 (solute carrier family 35 member A1)
- ST7 (suppression of tumorigenicity 7)
- TMF1 (TATA element modulatory factor 1)
- TPM4 (tropomyosin 4)
- WDR74 (WD repeat domain 74)
